Reaction: diphosphate + CO2 + demethylphylloquinone + NADPH = 1,4-dihydroxy-2-naphthoate + NADP(+) + Phytyl diphosphate
Not balanced or not checked.
Compounds:
- diphosphate (MNXM11; chebi:33019), HO7P2, charge -3, SMILES [H]OP(=O)([O-])OP(=O)([O-])[O-]
- CO2 (MNXM13; chebi:16526), CO2, charge 0, SMILES O=C=O
- demethylphylloquinone (MNXM35431; chebi:31087), C30H44O2, charge 0, SMILES C/C(=C\CC1=CC(=O)C2=C(C=CC=C2)C1=O)CCC[C@H](C)CCC[C@H](C)CCCC(C)C
- NADPH (MNXM738702; chebi:57783), C21H26N7O17P3, charge -4, SMILES NC(=O)C1=CN([C@@H]2O[C@H](COP(=O)([O-])OP(=O)([O-])OC[C@H]3O[C@@H](N4C=NC5=C4N=CN=C5N)[C@H](OP(=O)([O-])[O-])[C@@H]3O)[C@@H](O)[C@H]2O)C=CC1
- 1,4-dihydroxy-2-naphthoate (MNXM552; chebi:11173), C11H7O4, charge -1, SMILES O=C([O-])C1=C(O)C2=C(C=CC=C2)C(O)=C1
- NADP(+) (MNXM5; chebi:58349), C21H25N7O17P3, charge -3, SMILES NC(=O)C1=CC=C[N+]([C@@H]2O[C@H](COP(=O)([O-])OP(=O)([O-])OC[C@H]3O[C@@H](N4C=NC5=C4N=CN=C5N)[C@H](OP(=O)([O-])[O-])[C@@H]3O)[C@@H](O)[C@H]2O)=C1
- Phytyl diphosphate (MNXM741282; biggM:phdp)

The same reaction in each source database:
- BiGG: CO2 CO2 + Nicotinamide adenine dinucleotide phosphate - reduced + Diphosphate + Demethylphylloquinone = 1,4-Dihydroxy-2-naphthoate + Nicotinamide adenine dinucleotide phosphate + Phytyl diphosphate
- BiGG: CO2 CO2 + Nicotinamide adenine dinucleotide phosphate - reduced + Diphosphate + Demethylphylloquinone = Nicotinamide adenine dinucleotide phosphate + Phytyl diphosphate + 1,4-Dihydroxy-2-naphthoate

Names: 1,4-dihydroxy-2-napthoyl phytyltransferase; 1,4-dihydroxy-2-naphthoate phytyltransferase

Source identifiers: BiGG DHNANT, BiGG DHNANT_h
MetaNetX MNXR155801
